MNXR135391: R05060

Reaction: AH2 (MNXM1102421) + 11-dehydro-thromboxane B2 (MNXM741657) = thromboxane B2 (MNXM1104004) + A (MNXM35)
Not balanced or not checked.
Compounds:
- AH2 (MNXM1102421; seedM:cpd11610)
- 11-dehydro-thromboxane B2 (MNXM741657; chebi:136539), C20H31O6, charge -1, SMILES CCCCC[C@H](O)/C=C/[C@H]1OC(=O)C[C@H](O)[C@@H]1C/C=C\CCCC(=O)[O-]
- thromboxane B2 (MNXM1104004; chebi:90696), C20H33O6, charge -1, SMILES CCCCC[C@H](O)/C=C/[C@H]1OC(O)C[C@H](O)[C@@H]1C/C=C\CCCC(=O)[O-]
- A (MNXM35; chebi:13193), H4*, charge 0, SMILES [H][*]([H])([H])[H]

The same reaction in each source database:
- ModelSEED rxn06842 (R05060): Thromboxane B2 + A = 11-Dehydro-thromboxane B2 + AH2
